Reaction class: C1b-C1c:*-O1a:C5a+C6a-C1c+C6a; C5a-C1c:O5a+*-*+N1a:C1b+C6a-C1c+C6a; O5a-O1a:C5a+*-*+C1c:*-*
KEGG reaction class RC02449 (atom-type changes at the reaction centre, the different atoms and the matched atoms)

[Substrate-product pairs]
- Oxaloacetate / erythro-3-Hydroxy-Ls-aspartate
- Oxaloacetate / threo-3-Hydroxy-L-aspartate
- Oxaloacetate / threo-3-Hydroxy-D-aspartate

[Reactions]
- erythro-3-Hydroxy-Ls-aspartate <=> Oxaloacetate + Ammonia (R00347)
- threo-3-Hydroxy-L-aspartate <=> Oxaloacetate + Ammonia (R05758)
- threo-3-Hydroxy-D-aspartate <=> Oxaloacetate + Ammonia (R09683)
